Lic-EIIBC-phosphate (cpd16191) in ModelSEED biochemistry

Formed in:
- Lic-EIIA-phosphate + Lic-EIIBC <=> Lic-EIIA + Lic-EIIBC-phosphate (rxn11126)
Consumed in:
- Lichenan [inside] + Lic-EIIBC-phosphate [outside] <=> Lic-EIIBC [outside] + lichenan 6-phoshate [outside] (rxn11127)